EC 3.1.3.45, 3-deoxy-manno-octulosonate-8-phosphatase (SABIO-RK enzyme)
Other names: 3-deoxy-D-manno-octulosonate-8-phosphate 8-phosphohydrolase
Class: Hydrolases > Acting on ester bonds > Phosphoric monoester hydrolases

Reactions measured:
- H2O + 3-Deoxy-D-manno-octulosonate 8-phosphate <-> Phosphate + 3-Deoxy-D-manno-octulosonate